Automatic matches of the figure's words to Homo sapiens gene names (unchecked): KEAP1, CAT, GPX2, GPX1, GPX4

Paper: PMC13231995
Pathway figure: Se-Cys derivatives as mitochondria-targeted theranostic radioprotectors
